Caption: Metabolites highlighted in yellow were significantly reduced in B50 cells following 1 and/or 10 Hz LI-rMS, compared to control B50 cells. The level of glucose (highlighted in green) was measured in our experiments and found to be unchanged by LI-rMS. The observed changes are proposed to result from increased de novo GABA synthesis (pathway a) that results in depletion of TCA cycle intermediates and precursors (pathways b, c, d). Suspected point of interference by LI-rMS is noted with ‘ X’.
Paper: Repetitive low intensity magnetic field stimulation in a neuronal cell line: a metabolomics study. Ivan Hong, et al. PeerJ. 2018;6:e4501. PMC5853602, F3
Pathway figure: Repetitive low intensity magnetic field stimulation in a neuronal cell line: a metabolomics study
